# 2-(acetamidomethylene)succinate hydrolase
KEGG ortholog K18614
EC: 3.5.1.29

## Reactions catalysed
* 2-(Acetamidomethylene)succinate + 2 H2O <=> Acetate + Succinate semialdehyde + Ammonia + CO2 (R01649)

## Pathways
* Vitamin B6 metabolism (map00750)
* Microbial metabolism in diverse environments (map01120)

## Functional classification
* Enzymes > 3. Hydrolases > 3.5  Acting on carbon-nitrogen bonds, other than peptide bonds > 3.5.1  In linear amides > 3.5.1.29  2-(acetamidomethylene)succinate hydrolase

## Cross-references
* COG: COG0596
* GO: 0047411

## References
* Mukherjee T et al. PLP catabolism: identification of the 2-(Acetamidomethylene)succinate hydrolase gene in Mesorhizobium loti MAFF303099. Biochemistry 47:6233-41 (2008) doi:10.1021/bi8004158
